General-Phos-Protein-Substrates (cpd27148) in ModelSEED biochemistry

formula HO4PR, charge -1; SMILES *OP(=O)([O-])O

MetaCyc General-Phos-Protein-Substrates

Formed in:
- ATP + General-Protein-Substrates <=> ADP + General-Phos-Protein-Substrates (rxn17682, EC 2.7.11.1, 2.7.11.13)
Consumed in:
- H2O + General-Phos-Protein-Substrates <=> Phosphate + General-Protein-Substrates (rxn17849, EC 3.1.3.16)